Organism: Homo sapiens

Steps (the source gives no order):

Reaction 1: Defective CYP11B2 does not oxidise 11DCORST
Failed reaction: it does not take place, and no products form. Normal inputs: NADPH + O2 + 11DCORST + H+
Takes place in: mitochondrial matrix
Defective catalyst: CYP11B2 mutants [mitochondrial inner membrane], lacking its normal steroid 11-beta-monooxygenase activity (EC 1.14.15.4)
Cytochrome P450 11B2, mitochondrial (CYP11B2 aka aldosterone hydroxylase) is an enzyme necessary for aldosterone biosynthesis via corticosterone (CORST) and 18-hydroxycorticosterone (18HCORST). Defects in CYP11B2 result in disorders of aldosterone synthesis. Corticosterone methyloxidase 1 and 2 deficiencies (CMO-1; MIM:203400 and CMO-2 deficiency; MIM:61060) are autosomal recessive disorders of aldosterone biosynthesis. In CMO-1 deficiency, aldosterone is undetectable in plasma, while its immediate precursor, 18HCORST, is low or normal. Mutations causing CMO-1 deficiency include L461P, E255* and a 6bp duplication resulting in Arg and Leu insertion at codon 142 (Nomoto et al. 1997, Peter et al. 1997, Kayes-Wandover et al. 2001 respectively). In CMO-2 deficiency, aldosterone can be low or normal, but at the expense of increased secretion of 18HCORST. Patients with CMO-2 deficiency have elevated plasma 18-hydroxycorticosterone/aldosterone ratios. Missense mutations causing CMO-2 deficiency include T185I, T498A, T185I, R181W and V386A (Peter et al. 1998, Dunlop et al. 2003, Pascoe et al. 1992).
Where:
  11DCORST = 11-deoxycorticosterone
  CYP11B2 mutants = any of CYP11B2 R141_L142dup, CYP11B2 E255*, CYP11B2 L461P, CYP11B2 R181W, CYP11B2 T185I, CYP11B2 T498A, CYP11B2 V386A
  CYP11B2 R141_L142dup: with Insertion of residues 141 to 142 at 143 from UniProt:P19099 CYP11B2
References, PMID: 11238478, 12788848, 9360501, 9177280, 1594605, 9625333

Reaction 2: Defective CYP11B2 does not oxidise 18HCORST
Failed reaction: it does not take place, and no products form. Normal inputs: NADPH + 18HCORST + O2 + H+
Takes place in: mitochondrial matrix
Defective catalyst: CYP11B2 mutants [mitochondrial inner membrane], lacking its normal steroid hydroxylase activity
Cytochrome P450 11B2, mitochondrial (CYP11B2 aka aldosterone hydroxylase) is an enzyme necessary for aldosterone biosynthesis via corticosterone (CORST) and 18-hydroxycorticosterone (18HCORST). Defects in CYP11B2 result in disorders of aldosterone synthesis. Corticosterone methyloxidase 1 and 2 deficiencies (CMO-1; MIM:203400 and CMO-2 deficiency; MIM:61060) are autosomal recessive disorders of aldosterone biosynthesis. In CMO-1 deficiency, aldosterone is undetectable in plasma, while its immediate precursor, 18HCORST, is low or normal. Mutations causing CMO-1 deficiency include L461P, E255* and a 6bp duplication resulting in Arg and Leu insertion at codon 142 (Nomoto et al. 1997, Peter et al. 1997, Kayes-Wandover et al. 2001 respectively). In CMO-2 deficiency, aldosterone can be low or normal, but at the expense of increased secretion of 18HCORST. Patients with CMO-2 deficiency have elevated plasma 18-hydroxycorticosterone/aldosterone ratios. Missense mutations causing CMO-2 deficiency include T185I, T498A, T185I, R181W and V386A (Peter et al. 1998, Dunlop et al. 2003, Pascoe et al. 1992).
Where:
  18HCORST = 18-hydroxycorticosterone
References, PMID: 11238478, 12788848, 9360501, 9177280, 1594605, 9625333

Reaction 3: Defective CYP11B2 does not oxidise CORST
Failed reaction: it does not take place, and no products form. Normal inputs: NADPH + O2 + H+ + CORST
Takes place in: mitochondrial matrix
Defective catalyst: CYP11B2 mutants [mitochondrial inner membrane], lacking its normal steroid hydroxylase activity
Cytochrome P450 11B2, mitochondrial (CYP11B2 aka aldosterone hydroxylase) is an enzyme necessary for aldosterone biosynthesis via corticosterone (CORST) and 18-hydroxycorticosterone (18HCORST). Defects in CYP11B2 result in disorders of aldosterone synthesis. Corticosterone methyloxidase 1 and 2 deficiencies (CMO-1; MIM:203400 and CMO-2 deficiency; MIM:61060) are autosomal recessive disorders of aldosterone biosynthesis. In CMO-1 deficiency, aldosterone is undetectable in plasma, while its immediate precursor, 18HCORST, is low or normal. Mutations causing CMO-1 deficiency include L461P, E255* and a 6bp duplication resulting in Arg and Leu insertion at codon 142 (Nomoto et al. 1997, Peter et al. 1997, Kayes-Wandover et al. 2001 respectively). In CMO-2 deficiency, aldosterone can be low or normal, but at the expense of increased secretion of 18HCORST. Patients with CMO-2 deficiency have elevated plasma 18-hydroxycorticosterone/aldosterone ratios. Missense mutations causing CMO-2 deficiency include T185I, T498A, T185I, R181W and V386A (Peter et al. 1998, Dunlop et al. 2003, Pascoe et al. 1992).
Where:
  CORST = corticosterone
References, PMID: 11238478, 12788848, 9360501, 9177280, 1594605, 9625333

Genes (1): CYP11B2

Pathway: Defective CYP11B2 causes CMO-1 deficiency
Reactome R-HSA-5579009

Part of: Metabolic disorders of biological oxidation enzymes

Cytochrome P450 11B2, mitochondrial (CYP11B2 aka aldosterone hydroxylase) is an enzyme necessary for aldosterone biosynthesis via corticosterone (CORST) and 18-hydroxycorticosterone (18HCORST). Defects in CYP11B2 results in disorders of aldosterone synthesis. Corticosterone methyloxidase 1 and 2 deficiencies (CMO-1; MIM:203400 and CMO-2 deficiency; MIM:61060) are autosomal recessive disorders of aldosterone biosynthesis (Mitsuuchi et al. 1993, Bureik et al. 2002). In CMO-1 deficiency, aldosterone is undetectable in plasma, while its immediate precursor, 18HCORST, is low or normal. In CMO-2 deficiency, aldosterone can be low or normal, but at the expense of increased secretion of 18HCORST. Patients with CMO-2 deficiency have elevated plasma 18-hydroxycorticosterone/aldosterone ratios.
References, PMID: 12452430, 8439335